1-(9Z,12Z-octadecadienoyl)-2-hexadecanoyl-3-O-beta-D-galactosyl-sn-glycerol (cpd25024) in ModelSEED biochemistry

formula C43H78O10, charge 0, mass 754.0; SMILES CCCCC/C=C\C/C=C\CCCCCCCC(=O)OC[C@H](CO[C@@H]1O[C@H](CO)[C@H](O)[C@H](O)[C@H]1O)OC(=O)CCCCCCCCCCCCCCC; InChIKey QOCWWAJCODFCIV-OSTDEYQUSA-N

Synonyms: 1-18:2-2-16:0-monogalactosyldiacylglycerol; 18:2-16:0-MGDG

MetaCyc CPD-8073

Formed in:
- 1-(9Z-octadecenoyl)-2-hexadecanoyl-3-O-beta-D-galactosyl-sn-glycerol <=> 2 H+ + 1-(9Z,12Z-octadecadienoyl)-2-hexadecanoyl-3-O-beta-D-galactosyl-sn-glycerol (rxn24761, EC 1.14.99.-)
- 1-(9Z,12Z-octadecadienoyl)-2-hexadecanoyl-3-O-beta-D-galactosyl-sn-glycerol [inside] <=> 1-(9Z,12Z-octadecadienoyl)-2-hexadecanoyl-3-O-beta-D-galactosyl-sn-glycerol [outside] (rxn32061)
- O2 + 2 H+ + 1-(9Z-octadecenoyl)-2-hexadecanoyl-3-O-beta-D-galactosyl-sn-glycerol + 2 Reduced-ferredoxins <=> 2 H2O + 1-(9Z,12Z-octadecadienoyl)-2-hexadecanoyl-3-O-beta-D-galactosyl-sn-glycerol + 2 Oxidized-ferredoxins (rxn43467)
Consumed in:
- UDP-galactose + 1-(9Z,12Z-octadecadienoyl)-2-hexadecanoyl-3-O-beta-D-galactosyl-sn-glycerol <=> UDP + H+ + 1-18:2-2-16:0-digalactosyldiacylglycerol (rxn22691, EC 2.4.1.241)
- 1-(9Z,12Z-octadecadienoyl)-2-hexadecanoyl-3-O-beta-D-galactosyl-sn-glycerol <=> 2 H+ + 1-(9Z,12Z,15Z-octadecatrienoyl)-2-hexadecanoyl-3-O-beta-D-galactosyl-sn-glycerol (rxn24763, EC 1.14.99.-)
- 1-(9Z,12Z-octadecadienoyl)-2-hexadecanoyl-3-O-beta-D-galactosyl-sn-glycerol <=> 2 H+ + 1-(9Z,12Z-octadecadienoyl)-2-(7Z-hexadecenoyl)-3-O-beta-D-galactosyl-sn-glycerol (rxn24781, EC 1.14.99.-)
- 1-(9Z,12Z-octadecadienoyl)-2-hexadecanoyl-3-O-beta-D-galactosyl-sn-glycerol + UDP-D-galactopyranose <=> UDP + H+ + 1-18:2-2-16:0-digalactosyldiacylglycerol (rxn37716, EC 2.4.1.241)
- UDP-galactose + H+ + 1-(9Z,12Z-octadecadienoyl)-2-hexadecanoyl-3-O-beta-D-galactosyl-sn-glycerol <=> UDP + 1-18:1-2-16:0-digalactosyldiacylglycerol (rxn38931, EC 2.4.1.241)
- UDP-galactose + 1-(9Z,12Z-octadecadienoyl)-2-hexadecanoyl-3-O-beta-D-galactosyl-sn-glycerol <=> UDP + 3 H+ + 1-18:3-2-16:0-digalactosyldiacylglycerol (rxn38932, EC 2.4.1.241)
- UDP-galactose + 1-(9Z,12Z-octadecadienoyl)-2-hexadecanoyl-3-O-beta-D-galactosyl-sn-glycerol <=> UDP + H+ + 1-16:0-2-18:2-digalactosyldiacylglycerol (rxn38933, EC 2.4.1.241)
- UDP-galactose + 1-(9Z,12Z-octadecadienoyl)-2-hexadecanoyl-3-O-beta-D-galactosyl-sn-glycerol <=> UDP + 3 H+ + 1-16:0-2-18:3-digalactosyldiacylglycerol (rxn38934, EC 2.4.1.241)
- O2 + 2 H+ + 1-(9Z,12Z-octadecadienoyl)-2-hexadecanoyl-3-O-beta-D-galactosyl-sn-glycerol + 2 Reduced-ferredoxins <=> 2 H2O + 1-(9Z,12Z-octadecadienoyl)-2-(7Z-hexadecenoyl)-3-O-beta-D-galactosyl-sn-glycerol + 2 Oxidized-ferredoxins (rxn48056)
- O2 + 2 H+ + 1-(9Z,12Z-octadecadienoyl)-2-hexadecanoyl-3-O-beta-D-galactosyl-sn-glycerol + 2 Reduced-ferredoxins <=> 2 H2O + 1-(9Z,12Z,15Z-octadecatrienoyl)-2-hexadecanoyl-3-O-beta-D-galactosyl-sn-glycerol + 2 Oxidized-ferredoxins (rxn48385)